EC 2.1.2.14: GDP-perosamine N-formyltransferase

Class: Transferases (EC 2.-.-.-) > Transferring one-carbon groups (EC 2.1.-.-) > Hydroxymethyl-, formyl- and related transferases (EC 2.1.2.-)
Reaction catalysed:
- GDP-alpha-D-perosamine + (6R)-10-formyltetrahydrofolate = GDP-N-formyl-alpha-D-perosamine + (6S)-5,6,7,8-tetrahydrofolate + H(+)
Rhea reactions: GDP-alpha-D-perosamine + (6R)-10-formyltetrahydrofolate = GDP-N-formyl-alpha-D-perosamine + (6S)-5,6,7,8-tetrahydrofolate + H(+) (RHEA:68588)
Comments:
- The enzyme, characterized from the bacterium Brucella melitensis, synthesizes a building block of the O antigen produced by Brucella species.
Pathways recorded on its proteins:
- Bacterial outer membrane biogenesis; lipopolysaccharide biosynthesis (2)

Swiss-Prot proteins (2 in 2 organisms):
- Brucella abortus (strain 2308): wbkC (Q2YML4)
- Brucella melitensis biotype 1 (strain ATCC 23456 / CCUG 17765 / NCTC 10094 / 16M): wbkC (F8WJP6)
